MNXR183211: reaction in the MetaNetX namespace

Reaction: dolichyl phosphate + (Man)1(Ser/Thr)1 = Protein serine + dolichyl beta-D-mannosyl phosphate
Not balanced or not checked.

The same reaction in each source database:
- ModelSEED rxn39838: Protein serine + Dolichyl phosphate D-mannose = Dolichyl phosphate + (Man)1(Ser/Thr)1
